Relations of Homo sapiens MAP3K7 in Comparative Toxicogenomics Database, through Pathway Commons
Gene-to-gene relations here were derived automatically, often by joining two papers through a shared chemical. They need not mean that one gene acts on the other.

MAP3K7 has its expression controlled by NOG [PMID 27188386].
MAP3K7 has its state changed by CNR2; IL1B.
MAP3K7 is affected by (-)-demecolcine [PMID 23649840]; 2-Hydroxy-6-(8,11,14-pentadecatrienyl)benzoic acid [PMID 18349320]; CGP 52608 [PMID 28238834]; FR900359 [PMID 37730182]; JWH-133 [PMID 30943136]; Lactic Acid [PMID 30851411]; Pentoxifylline; Resveratrol [PMID 23557933]; Selenium [PMID 19244175]; Sulfates [PMID 25395096]; Vincristine [PMID 23649840]; actinomycin D [PMID 16001973]; aflatoxin B1 [PMID 27153756]; benzo[a]pyrene [PMID 27901495]; bisphenol A [PMID 16029874, 26063408]; cannabidiol [PMID 31801206]; capsaicin [PMID 22171160]; capsazepine [PMID 22171160]; carbamazepine [PMID 24752500]; casticin [PMID 27862857]; cortisol [PMID 21267416]; coumarin [PMID 35688186]; diclofenac [PMID 24752500]; disodium selenite [PMID 18175754]; dorsomorphin [PMID 27188386].
MAP3K7 is affected by doxorubicin [PMID 29803840]; formaldehyde [PMID 23649840]; kaempferol [PMID 30769083]; manganese(II) chloride [PMID 27913844]; metformin [PMID 29309887]; methotrexate [PMID 19100307, 25339124]; methylparaben [PMID 31745603]; o-anisidine [PMID 28089782]; paclitaxel [PMID 29309887]; phenylmercury acetate [PMID 26272509, 27188386]; simvastatin [PMID 17277159]; sodium arsenite [PMID 21925251]; sunitinib [PMID 31533062]; tert-butyl hydroperoxide [PMID 15336504]; trichostatin A [PMID 28542535]; valproic acid [PMID 25979313, 29154799].
MAP3K7 is in a complex with RORA.